Fur regulon
Thermotogales bacterium TBF 19.5.1, RegPrecise 3

Biological process: Iron homeostasis
Effector: Iron ion, (Fe2+)
Regulator family: FUR
Regulator locus tag: Kole_1528
Regulog: Fur - Thermotogales
Regulator type: Transcription factor
Regulation mode: repressor
Size: 2 genes in 1 operons
Method: comparative genomics reconstruction; positions are relative to the first gene's start codon

Regulated operons:
- feoA-feoB. Site: ATTGAGAATTATTCTCAAT at -40 (score 6.4). Genes: feoA (Kole_0369): ferrous iron transport protein A; feoB (Kole_0370): ferrous iron transport protein B.
